Text mining of the figure suggests these Homo sapiens genes: CD86, CD80, IFNG, CTLA4, CD4

Caption: DN Tregs employ multiple mechanisms to exert antigen-specific control over immune responses. This figure summarizes the major mechanisms discussed in the text. Note that the different mechanisms have been demonstrated to be operative in different models and contexts. (1) Immature/tolerogenic DCs secreting EBI3 can elicit IFNγ from DN Tregs, resulting in allograft tolerance by an undetermined mechanism (). (2) Mature or immature DCs presenting alloantigen to DN Tregs are susceptible to apoptosis via, at least partially, the Fas pathway (). (3) DN Treg-expressed CTLA4 also interacts with CD80/CD86 on mature DCs causing downregulation of these molecules on the DC surface, making the DCs less capable of priming allogeneic T cell responses (). (4) DN Tregs can acquire alloantigen from DCs via trogocytosis and present them to T cells bearing the same TCR specificity as the DN Tregs. The T cell is then susceptible to Fas-mediated apoptosis (). This mechanism has only been demonstrated for CD8+ T cells, but CD4+ T cells are also susceptible to killing by DN Tregs. (5) Similarly, B cells presenting specific antigen in the context of MHC class II are susceptible to killing by DN Tregs (), and this appears to be via a perforin/granzyme-mediated process (). NK cells can also be killed by DN Treg perforin/granzyme (). (6) The ability of DN T cells from lpr mice to kill syngeneic Fas+ T cells is under the control of autocrine IFNγ, secreted upon TCR stimulation (our unpublished data). (7) IL-10 secreted by DN Tregs can inhibit autoimmune diabetes development by an as-yet unknown mechanism (indicated by the question mark) while also limiting DN Treg expansion ().
Paper: Double negative regulatory T cells in transplantation and autoimmunity: recent progress and future directions. Stephen C. Juvet, et al. J Mol Cell Biol. 2012 Feb;4(1):48-58. PMC3269300, F1
Pathway figure: DN Tregs employ multiple mechanisms to exert antigen-specific control over immune responses
